NADPH(4-) (Homo sapiens): relations recorded in Recon X
The pairs below are inferred automatically from reactions and complexes. Any citations are for those, not for the pair itself.

NADPH(4-) is used to produce hydrogen peroxide [PMID 15677770, 15972824, 16275926, 17607945, 18192505, 21072051 and 8 more].
NADPH(4-) reacts with dioxygen [PMID 166094, 1660188, 1763037, 8089108, 9804763, 10029572 and 38 more]; proton [PMID 15677770, 15972824].